mannosylglycerate hydrolase
KEGG ortholog K25649
Symbol: mgh
EC: 3.2.1.170

## Functional classification
* KEGG Orthology (KO) > Not Included in Pathway or Brite > Unclassified: metabolism > Enzymes with EC numbers
* Enzymes > 3. Hydrolases > 3.2  Glycosylases > 3.2.1  Glycosidases, i.e. enzymes that hydrolyse O- and S-glycosyl compounds > 3.2.1.170  mannosylglycerate hydrolase

## Cross-references
* COG: COG3408
* GO: 0102546
* CAZy: GH63

## References
* Alarico S et al. A new bacterial hydrolase specific for the compatible solutes alpha-D-mannopyranosyl-(1->2)-D-glycerate and alpha-D-glucopyranosyl-(1->2)-D-glycerate. Enzyme Microb Technol 52:77-83 (2013) doi:10.1016/j.enzmictec.2012.10.008
* Nobre A et al. The plant Selaginella moellendorffii possesses enzymes for synthesis and hydrolysis of the compatible solutes mannosylglycerate and glucosylglycerate. Planta 237:891-901 (2013) doi:10.1007/s00425-012-1808-6
